# shg
Organism: Drosophila melanogaster
Protein name: DE-cadherin

Ligands in cell-cell communication lists:
- shg (DE-cadherin): listed by FlyPhoneDB, FlyPhoneDB2; other; high rank; annotation
- BthD (Selenoprotein BthD): listed by FlyPhoneDB2; other; low rank; prediction